Text mining of the figure suggests these Homo sapiens genes: CA1, PNN, ECT, GCA

Caption: A schematic diagram of pyramidal cells (triangular) and GABAergic interneurons (square) within the trisynaptic pathway of the hippocampus. The functional categories of genes evaluated for changes in expression as a group are indicated on the various neuronal cell types at each locus along the trisynaptic pathway. GABA cells in which GAD67 expression is significantly decreased are indicated with a light blue fill color in the stratum radiatum and stratum oriens (SO) of sector CA3/2 and in the SO of sector CA1. Although these latter three interneuronal subpopulations may show a decreased ability to exert inhibitory modulation of the pyramidal neurons in their sector, closer scrutiny of the various functional categories of genes indicates that the overall pattern of expression changes are quite different at each locus, suggesting that the unique connectivity found at each of these sites may have an important function in determining how neurotransmitter receptors, signaling pathways, metabolic pathways, and other complex groups of genes involved in transcription, translation, and DNA repair are regulated. See for more details.
Paper: Amygdalocortical Circuitry in Schizophrenia: From Circuits to Molecules. Francine M Benes. Neuropsychopharmacology. 2010 Jan;35(1):239-257. PMC3055447, F4
Pathway figure: A schematic diagram of pyramidal cells (triangular) and GABAergic interneurons (square) within the trisynaptic pathway of the hippocampus
